Reaction: ATP + 2,5-Anhydro-D-mannose <-> ADP + 2,5-Anhydro-D-mannose 6-phosphate (SABIO-RK)

Saccharomyces cerevisiae: hexokinase (EC 2.7.1.1), HXK2 (P04807). Source: Substrate synergism and the kinetic mechanism of yeast hexokinase (PMID 7041974).
  ATP + 2,5-Anhydro-D-mannose => ADP + 2,5-Anhydro-D-mannose 6-phosphate; cofactor Mg2+; rate law Random Bi Bi; pH 8, 25 °C; Km(2,5-Anhydro-D-mannose) 0.00056 M, specific enz. activity 2.217e-06 to 5.55e-06 katal l^-1, Vmax 1.21, Vmax/Km(ATP) 0.32, Km(ATP) 0.00024 ± 2e-05 M
  ATP + 2,5-Anhydro-D-mannose => ADP + 2,5-Anhydro-D-mannose 6-phosphate; cofactor Mg2+; rate law Random Bi Bi; pH 8, 25 °C; Km(2,5-Anhydro-D-mannose) 0.00056 ± 5e-05 M, Km(ATP) 0.00024 ± 2e-05 M, specific enz. activity 2.217e-06 to 5.55e-06 katal l^-1, Kd(2,5-Anhydro-D-mannose) 0.0072 ± 0.0009 M, Kd(ATP) 0.0031 ± 0.0004 M, Vmax 1.21